A-503083 A, A-503083 B, A-503083 E, A-503083 F biosynthetic gene cluster from Streptomyces sp. SANK 62799 (MIBiG BGC0000288)

Organism: Streptomyces sp. SANK 62799 (NCBI taxon 701528)
Biosynthetic class: NRPS, Type I
Locus: AB538860.1
Annotation: completeness unknown, quality questionable.

Compounds
- A-503083 A: C25H34N6O13, 626.2184 Da; SMILES COC1C(OC(N)=O)C(OC1C(OC1OC(=CC(O)C1O)C(=O)NC1CCCC(C)NC1=O)C(N)=O)N1C=CC(=O)NC1=O; bioactivity: antibacterial; database ids npatlas:NPA05142
- A-503083 B: C24H32N6O13, 612.2027 Da; SMILES COC1C(OC(N)=O)C(OC1C(OC1OC(=CC(O)C1O)C(=O)NC1CCCCNC1=O)C(N)=O)N1C=CC(=O)NC1=O; bioactivity: antibacterial; database ids npatlas:NPA02482
- A-503083 E: C19H24N4O13, 516.1340 Da; SMILES COC1C(OC(N)=O)C(OC1C(OC1OC(=CC(O)C1O)C(=O)OC)C(N)=O)N1C=CC(=O)NC1=O; bioactivity: antibacterial; database ids npatlas:NPA06239
- A-503083 F: C18H22N4O13, 502.1183 Da; SMILES COC1C(OC(N)=O)C(OC1C(OC1OC(=CC(O)C1O)C(O)=O)C(N)=O)N1C=CC(=O)NC1=O; bioactivity: antibacterial; database ids npatlas:NPA03

Genes, in cluster order
- BAJ19030.1: putative helicase
- BAJ19031.1: putative CRISPR-associated Cse1 family protein
- BAJ19032.1: hypothetical protein
- BAJ19033.1: hypothetical protein
- BAJ19034.1: hypothetical protein
- BAJ19035.1: hypothetical protein
- BAJ19036.1: hypothetical protein
- BAJ19037.1: hypothetical protein
- BAJ19038.1: putative ATP/GTP-binding protein
- BAJ19039.1: putative transposase
- BAJ19040.1: hypothetical protein
- BAJ19041.1: putative truncated O-methyltransferase
- BAJ19042.1: putative secreted protein
- BAJ19043.1: hypothetical protein
- capA (BAJ19044.1): putative non-heme oxygenase. predicted role: biosynthetic, additional; domain order TauD
- capB (BAJ19045.1): 2'-carbamoyl transferase. predicted role: biosynthetic, additional; domains Carbam_trans_N
- capC (BAJ19046.1): putative NDP-hexose 3-ketoreductase. predicted role: biosynthetic, additional
- capD (BAJ19047.1): putative non-heme oxygenase. predicted role: biosynthetic; domain order TauD
- capE (BAJ19048.1): putative NDP-hexose 2,3-dehydratase
- capF (BAJ19049.1): putative NDP-glucose 4-epimerase. predicted role: biosynthetic, additional
- BAJ19050.1: putative selenocysteine synthase
- capG (BAJ19051.1): putative glycosyltransferase
- capH (BAJ19052.1): putative serine hydroxymethyltransferase
- capI (BAJ19053.1): putative pyrophosphatase
- capJ (BAJ19054.1): putative CO dehydrogenase subunit. predicted role: biosynthetic, additional
- capK (BAJ19055.1): putative methyltransferase
- capL (BAJ19056.1): putative CO dehydrogenase subunit
- capM (BAJ19057.1): putative CO dehydrogenase subunit
- capN (BAJ19058.1): putative ABC transporter. predicted role: transport
- capO (BAJ19059.1): putative ABC transporter. predicted role: transport
- capP (BAJ19060.1): capuramycin 3''- phosphotransferase. predicted role: biosynthetic, additional; domains APH
- capQ (BAJ19061.1): putative NDP-glucose 4,6-dehydratase. predicted role: biosynthetic, additional; domain order NAD_binding_4
- capR (BAJ19062.1): putative glucose-1-phosphate thymidylyltransferase. predicted role: biosynthetic, additional; domains NTP_transf_3
- capS (BAJ19063.1): carboxyl methyltransferase. predicted role: biosynthetic, additional
- capT (BAJ19064.1): putative C-methyltransferase. predicted role: biosynthetic, additional; domains PF04055
- BAJ19065.1: putative transposase. predicted role: other
- capU (BAJ19066.1): L-lysine activating non-ribosomal peptide synthetase. predicted role: biosynthetic; domain order Condensation_LCL - AMP-binding - PP-binding
- capV (BAJ19067.1): putative non-ribosomal peptide synthetase. predicted role: biosynthetic, additional; domain order Condensation_LCL
- capW (BAJ19068.1): aminocaprolactam N-acyltransferase. predicted role: biosynthetic, additional
- BAJ19069.1: putative transposase. predicted role: other
- BAJ19070.1: hypothetical protein
- BAJ19071.1: hypothetical protein
- BAJ19072.1: putative phosphoenolpyruvate synthase. predicted role: biosynthetic, additional; domains PPDK_N
- BAJ19073.1: putative L-amino acid ligase. predicted role: biosynthetic; domains bacilysin
- BAJ19074.1: putative transcriptional regulator
- BAJ19075.1: putative phosphoenolpyruvate synthase. predicted role: biosynthetic, additional; domains PPDK_N
- BAJ19076.1: hypothetical protein
- BAJ19077.1: hypothetical protein
- BAJ19078.1: putative NDP-glucose-4-epimerase. predicted role: biosynthetic, additional; domain order NAD_binding_4
- BAJ19079.1: putative NDP-glucose4,6-dehydratase. predicted role: biosynthetic, additional; domain order NAD_binding_4
- BAJ19080.1: putative WD repeat-containing protein. predicted role: other
- BAJ19081.1: putative alpha,alpha-trehalose-phosphate synthase
- BAJ19082.1: putative glucokinase
- BAJ19083.1: putative luciferase family protein. predicted role: biosynthetic, additional
- BAJ19084.1: putative copper-binding protein

References: PMID 20562876